purine deoxyribonucleosides salvage

Organism: Arabidopsis thaliana
Source: AraCyc PMN 17

Steps:
1. 2'-deoxyadenosine + ATP => H+ + dAMP + ADP (EC 2.7.1.74, 2.7.1.76, 2.7.1.145; DEOXYADENOSINE-KINASE-RXN)
   enzyme: 2'-deoxyadenosine kinase, encoded by AT1G72040; evidence: PMID 18776467, 22897443. Note: The Arabidopsis thaliana genome contains a gene (DNK) predicted to encode an enzyme similar to the mammalian deoxycytidine kinase (DCK) and the mitochondrial thymidine kinase (TK2). Sequence analysis suggests that this plant enzyme could be a "living fossil" resembling the progenitor of several related mammalian enzymes. The gene was cloned and overexpressed in Escherichia coli, and the recombinant protein was purified. While the enzyme could not phosphorylate thymidine, it could phosphorylate 2'-deoxyadenosine, 2'-deoxyguanosine, 2'-deoxycytidine, and 2'-deoxyuridine. The enzyme has a substrate range almost as broad as the insect deoxynucleoside kinase (EC 2.7.1.145) [PMID 18776467]. In a subsequent study the recombinant enzyme was characterized for its kinetic parameters. It was shown that the Km for 2'-deoxyuridine was much higher (561 μM) than for the other three substrates (Kms in the range 14-26 μM) [PMID 22897443].
2. ATP + dAMP => ADP + dADP (EC 2.7.4.13, 2.7.4.11; DEOXYADENYLATE-KINASE-RXN)
   enzyme: dAMP kinase, encoded by AT5G60340; evidence: PMID 11696011, 14670601, 21749322, 16664952, 18252705, 7766884, 18162585, 23121860, 15618410. Note: Adenylate kinase (AK) is ubiquitous in the cells of all living organisms and plays a crucial role in adenine nucleotide metabolism, governing the equilibrium of adenylates in vivo. In plants the enzyme's activity has profound consequences for photosynthetic [PMID 11696011] and respiratory metabolism [PMID 14670601], as well as primary metabolism under low oxygen conditions (hypoxia and anoxia) [PMID 21749322]. Various isoforms of AK were found in different subcellular locations and with various functions in a wide range of plant species, such as Zea mays [PMID 16664952], Solanum tuberosum [PMID 18252705], and Oryza sativa [PMID 7766884]. The Arabidopsis thaliana genome contains 10 genes with an adenylate/cytidylate kinase signature, eight of which identified as putative adenylate kinases (AMK1 through AMK7 and AAK6). At least two members (AMK2 and AMK5) of this gene family are targeted to plastids, AMK3 and AMK4 are cytosolic, AMK7 is mitochondrial [PMID 18162585] and AAK6 is located in the nucleus [PMID 23121860]. The location of AMK1 is disputed. In one report a reduced adenylate kinase activity was observe in isolated chloroplasts from mutants with disruption of AMK1, leading to the conclusion that AMK1 is located in plastids [PMID 15618410]. However, later work using a stably transformed GFP-fusion with AMK1 revealed mitochondrial localization [PMID 18162585]. It is possible that this enzyme has dual targeting. Expression analysis found that AMK1 to AMK5 are much higher expressed than AMK6, and that AMK7 is expressed at the detection limit. Expression of AMK2 and AMK5 was positively correlated with the expression of genes involved in photosynthesis and major carbohydrate metabolism, and the expression of AMK3, AMK4, and AMK1 was negatively correlated with genes of photosynthesis and uncorrelated with genes of carbohydrate metabolism. A significant positive correlation was found for the expression of AMK1 with genes of light-independent energy metabolism [PMID 18162585]. The AAK6 gene has been cloned and expressed in Escherichia coli, and the recombinant protein was purified and characterized [PMID 23121860]. The enzyme has characteristic adenylate kinase properties, with ATP as the preferred phosphate donor and AMP as the best phosphate acceptor, although the enzyme can phosporylate a few other nucleotides, including dAMP. AAK6 T-DNA insertion mutants had decreased stem growth compared with wild-type plants, suggesting it is an essential growth factor in Arabidopsis [PMID 23121860].
3. ATP + dADP => ADP + dATP (EC 2.7.4.6; DADPKIN-RXN)
   enzyme: dADP kinase, encoded by AT4G09320.1
4. 2'-deoxyguanosine + ATP => H+ + dGMP + ADP (EC 2.7.1.74, 2.7.1.113, 2.7.1.145; DEOXYGUANOSINE-KINASE-RXN)
   enzyme: 2'-deoxyguanosine kinase, encoded by AT1G72040; evidence: PMID 18776467, 22897443. Note: The Arabidopsis thaliana genome contains a gene (DNK) predicted to encode an enzyme similar to the mammalian deoxycytidine kinase (DCK) and the mitochondrial thymidine kinase (TK2). Sequence analysis suggests that this plant enzyme could be a "living fossil" resembling the progenitor of several related mammalian enzymes. The gene was cloned and overexpressed in Escherichia coli, and the recombinant protein was purified. While the enzyme could not phosphorylate thymidine, it could phosphorylate 2'-deoxyadenosine, 2'-deoxyguanosine, 2'-deoxycytidine, and 2'-deoxyuridine. The enzyme has a substrate range almost as broad as the insect deoxynucleoside kinase (EC 2.7.1.145) [PMID 18776467]. In a subsequent study the recombinant enzyme was characterized for its kinetic parameters. It was shown that the Km for 2'-deoxyuridine was much higher (561 μM) than for the other three substrates (Kms in the range 14-26 μM) [PMID 22897443].
5. ATP + dGMP <=> ADP + dGDP (EC 2.7.4.13, 2.7.4.12; GMKALT-RXN)
   enzyme: guanylate kinase, encoded by AGK1 (AT2G41880); evidence: PMID 10632732. Note: The cDNA encoding a guanylate kinase (AGK) was isolated and partially characterized from Arabidopsis thaliana. The gene (At2g41880, AGK-1) was expressed in all tissues investigated but found to be especially high in roots and leaves. The molecular function of catalyzing the reversible Mg2+-dependent transfer of the terminal phosphoryl group from ATP to GMP, or dGMP was confirmed by recombinant expression of the gene in E. coli. In addition, the AGK-1 rescued a guanylate kinase deficient mutant of yeast [PMID 10632732].
6. ATP + dGDP => ADP + dGTP (EC 2.7.4.6; DGDPKIN-RXN)
   enzyme: dGDP kinase, encoded by AT4G09320.1

Genes (9): dNK, AAK6, NDPK1, GK-1, AT4G23900, AT1G17410, AT4G23895, NDPK3, NDPK2

Identifier: PWY-7224
Pathway class: Metabolic Clusters; Purine Nucleotide Salvage
Linked pathways: 2'-deoxyadenosine -> salvage; 2'-deoxyguanosine -> salvage
References: PMID 11008000, 3048401, 7494863, 6295492

Summary:
Supporting evidence for this pathway in Arabidopsis thaliana col: Enzyme(s) that catalyzes one or more of the key reactions in this pathway were predicted in Arabidopsis thaliana col. Summary from MetaCyc: General Background Deoxyribonucleotides are synthesised de novo at the diphosphate level through reduction of the 2’-hydroxyl group of the corresponding ribonucleotides (see adenosine deoxyribonucleotides de novo biosynthesis II and guanosine deoxyribonucleotides de novo biosynthesis II). This reduction is mediated by the key enzyme ribonucleoside-diphosphate reductase. The de novo synthesis of ribonucleotides is very expensive, and organisms have adapted to salvage potential precursors from their environment. Since nucleotides can not be imported into the cell due to the negative charge of the phosphate groups, salvage is limited to free bases and nucleosides. Salvage is very important for many types of organisms and cells. It has been shown that in quiescent or terminally differentiated mammalian cells, resting in the G0 phase, ribonucleotide reductase is not produced due to a block during transcription and the cells rely on salvage for deoxyribonucleotides for DNA repair [PMID 3044582, 1696835]. Similarly, the salvage pathway is the sole provider of deoxyribonucleotides to be used in DNA repair or mitochondrial DNA replication in G1 cells. The deoxyribonucleosides enter through the cell membrane by facilitated diffusion via a low affinity, high capacity, non-concentrative nucleoside carrier protein with a wide specificity, possessed by almost all animal cells [PMID 3048401]. The next step in the salvage pathway is the phosphorylation of the nucleosides to monophosphates. Once phosphorylation occurs, the nucleotides are trapped intracellularly due to their negative charge. About This Pathway The salvage of purine deoxynucleosides to deoxynucleotides is common, but not universal. For example, the yeast Saccharomyces cerevisiae does not have the enzymes that phosphorylate purine deoxynucleosides to deoxynucleoside monophopsphates, and thus is not able to utilize this salvage pathway. Mammalian cells contain four principal nucleoside kinase salvage enzymes, namely deoxycytidine kinase (HS08100, EC 2.7.1.74), thymidine kinases 1 and 2 (HS09657 and HS09420, EC 2.7.1.21), and deoxyguanosine kinase (HS03819, EC 2.7.1.113). In addition, adenosine kinase (HS08097, EC 2.7.1.20) should also be considered a deoxyribonucleoside salvage enzyme, because it is can phosphorylate 2'-deoxyadenosine, although with much lower efficiency that the other enzymes [PMID 7494863]. The phosphorylation of purine deoxyribonucleosides in mammalian cells is mediated predominantly by two of these enzymes, the cytosolic deoxycytidine kinase (HS08100) and the mitochondrial deoxyguanosine kinase (HS03819). The mitochondrial deoxyguanosine kinase is responsible for phosphorylation of purine deoxyribonucleosides in the mitochondrial matrix. It phosphorylate 2'-deoxyguanosine and 2'-deoxyinosine with high affinity (Km < 25 μM) and 2'-deoxyadenosine with lower affinity (Km > 60 μM) [PMID 6295492]. Despite of its name, deoxycytidine kinase catalyzes the phosphorylation of not only 2'-deoxycytidine but also 2'-deoxyadenosine and 2'-deoxyguanosine [PMID 3030413, 7494863]. The enzyme can utilize either ATP or UTP as phosphoryl donors, and based on comparison of in vitro kinetic data of cytarabine phosphorylation by both compounds it has been suggested that UTP is the in vivo relevant donor [PMID 2021937, 1406603]. While there do not appear to exist dedicated enzymes that catalyze the phosphorylation of deoxyribonucleoside 5'-monophosphates to the diphosphate form, the enzymes that catalyze the phosphorylation of ribonucleoside monophosphates, namely adenylate kinase (EC 2.7.4.3) and guanylate kinase (EC 2.7.4.8), appear to also catalyze the reaction with the deoxynucleotides in all species studied so far [PMID 11008000]. Once the diphosphate forms are generated, they are phosphorylated to the triphosphate forms by the broad-substrate range nucleoside-diphosphate kinase (EC 2.7.4.6) [PMID 1659321, 12009894].
